# yhdV

Organism: Escherichia coli K-12 MG1655
Source: RegulonDB 14.5
Location: 3418390-3418611, forward strand
Promoter sequences: the transcription start is the capital letter

Genes in order:
1. yhdV (b3267): lipoprotein YhdV

Transcription units:
- yhdV; repressed by Nac. Weak evidence, PMID 32571968.
